LRRC55 (Homo sapiens): relations recorded in Comparative Toxicogenomics Database
Pathway Commons computed the links between genes from records about chemicals. Many just mean that two genes share a chemical or a treatment in the cited papers.

LRRC55 has its expression controlled by NOG [PMID 27188386].
LRRC55 has its state changed by CXCL8 [PMID 25435355, 28238931]; HSPA1A [PMID 25435355, 31730894].
LRRC55 is affected by CGP 52608 [PMID 28238834]; Resveratrol [PMID 23557933]; acrylamide [PMID 32763439]; belinostat [PMID 26272509, 27188386]; benzo[a]pyrene [PMID 25435355, 27901495]; bisphenol A [PMID 31601247]; dorsomorphin [PMID 27188386]; entinostat [PMID 26272509, 27188386]; niclosamide [PMID 36318118]; p-chloromercuribenzoic acid [PMID 26272509, 27188386]; panobinostat [PMID 26272509, 27188386]; phenylmercury acetate [PMID 26272509, 27188386]; trichostatin A [PMID 24935251]; valproic acid [PMID 25979313, 26272509, 27188386, 29154799]; vorinostat [PMID 26272509, 27188386].
LRRC55 is in a complex with RORA.